MNXR131326: carboxylesterase

Reaction: ethanol (MNXM1108092) + L-phenylalanine (MNXM741664) = ethyl L-phenylalaninate (MNXM168162) + H2O (WATER)
Mass and charge balanced.
Compounds:
- ethanol (MNXM1108092; chebi:16236), C2H6O, charge 0, SMILES CCO
- L-phenylalanine (MNXM741664; chebi:58095), C9H11NO2, charge 0, SMILES [NH3+][C@@H](CC1=CC=CC=C1)C(=O)[O-]
- ethyl L-phenylalaninate (MNXM168162; chebi:229633), C11H15NO2, charge 0, SMILES CCOC(=O)[C@@H](N)CC1=CC=CC=C1
- H2O (WATER; mnx:WATER), H2O, charge 0, SMILES [H]O[H]
EC numbers: 3.1.1.1 (carboxylesterase)

The same reaction in each source database:
- SABIO-RK 12436: H2O + L-Phenylalanine ethyl ester = Ethanol + L-Phenylalanine
